DNA methyltransferase inhibition leading to population decline (1)
Adverse outcome pathway 336, AOP-Wiki. Short name: DNMT inhibtion leading to population decline (1)

Events in order:
1. Molecular initiating event: Increase, DNA methyltransferase inhibition [molecular level]
2. Key event: Decrease, Global DNA methylation [molecular level]
3. Key event: Increase, Caspase transcription [molecular level]
4. Key event: Increase, Oocyte apoptosis [cellular level]
5. Key event: Decrease, Oogenesis [organ level]
6. Adverse outcome: Decrease, Fecundity [individual level]
7. Adverse outcome: Decrease, Population growth rate [population level]

Causal links:
- Increase, DNA methyltransferase inhibition -> Decrease, Global DNA methylation (adjacent, evidence high, quantitative understanding low)
- Decrease, Global DNA methylation -> Increase, Caspase transcription (adjacent, evidence moderate, quantitative understanding low)
- Increase, Caspase transcription -> Increase, Oocyte apoptosis (adjacent, evidence moderate, quantitative understanding low)
- Increase, Oocyte apoptosis -> Decrease, Oogenesis (adjacent, evidence moderate, quantitative understanding low)
- Decrease, Oogenesis -> Decrease, Fecundity (adjacent, evidence moderate, quantitative understanding low)
- Decrease, Fecundity -> Decrease, Population growth rate (adjacent, evidence moderate, quantitative understanding low)

Prototypical stressors: 5-Azacytidine (CAS 320-67-2)

Taxa (evidence): Daphnia magna (moderate)
Life stages: Adult, reproductively mature (moderate)
Sex: Female (moderate)

Regulatory relevance (Decrease, Population growth rate):
Maintenance of sustainable fish and wildlife populations (i.e., adequate to ensure long-term delivery of valued ecosystem services) is a widely accepted regulatory goal upon which risk assessments and risk management decisions are based.